IGF signaling pathway
Insulin-Like Growth Factor-1 Signaling in Lung Development and Inflammatory Lung Diseases. Zheng Wang, et al. Biomed Res Int. 2018;2018:6057589. PMC6029485, F1

IGF signaling pathway. IGF-1 binds with IGF-1R and activates its intracellular kinase activity, which activates insulin receptor substrates (IRS-1 and IRS-2). IRS-1 and IRS-2 further regulate the transcription of downstream genes as well as cell physiology by activating RAS/Raf/MAPK and PI3K/Akt/mTOR signaling pathways. IRS-2 also activates Rho-kinase (ROCK) and p38 MAPK via focal adhesion kinase (FAK) and crosstalk with Wnt, NF-κB, and integrin signaling pathways.

Text mining of the figure suggests these Homo sapiens genes: IGF1, IGF1R, IRS1, GRB2, IRS2, PDK1, BAD, RHOA, TSC2, TSC1, MTOR, ELK1, EIF4E, SRF
